UQCRC2 (ubiquinol-cytochrome c reductase core protein II)
Signalling relations curated in SPIKE. Organism: Homo sapiens.

Interacts with: ARF6 (Y2H) [PMID 17145710]; RTN4 (IP) [PMID 16189514]; HLA-B (Y2H) [PMID 17145710]; UQCRC1 (Y2H) [PMID 17145710, 17353931]